MNXR187567: reaction in the MetaNetX namespace

Reaction: diphosphate (MNXM11) + AMP (MNXM728294) = ATP (MNXM3) + ACP (MNXM740696) + pseudomonate B (MNXM819109)
Not balanced or not checked.
Compounds:
- diphosphate (MNXM11; chebi:33019), HO7P2, charge -3, SMILES [H]OP(=O)([O-])OP(=O)([O-])[O-]
- AMP (MNXM728294; chebi:456215), C10H12N5O7P, charge -2, SMILES NC1=NC=NC2=C1N=CN2[C@@H]1O[C@H](COP(=O)([O-])[O-])[C@@H](O)[C@H]1O
- ATP (MNXM3; chebi:30616), C10H12N5O13P3, charge -4, SMILES NC1=NC=NC2=C1N=CN2[C@@H]1O[C@H](COP(=O)([O-])OP(=O)([O-])OP(=O)([O-])[O-])[C@@H](O)[C@H]1O
- ACP (MNXM740696; seedM:cpd11493)
- pseudomonate B (MNXM819109; metacycM:CPD-21448), C26H43O10, charge -1, SMILES C/C(=C\C(=O)OCCCCCCCCC(=O)[O-])C[C@@H]1OC[C@](O)(CC2OC2[C@@H](C)[C@H](C)O)[C@@H](O)[C@H]1O

The same reaction in each source database:
- ModelSEED rxn47656: ATP + ACP + pseudomonate B = PPi + AMP
